Organism: Escherichia coli O9:H4 (strain HS)

Sub-pathway: D-glycerate from galactarate
Step 2 of 3: 5-keto-4-deoxy-D-glucarate aldolase, gene garL (EcHS_A3315), UniProt A8A4T9, EC 4.1.2.20
  5-dehydro-4-deoxy-D-glucarate = 2-hydroxy-3-oxopropanoate + pyruvate [RHEA:27726]
  2-dehydro-3-deoxy-D-glucarate = 2-hydroxy-3-oxopropanoate + pyruvate [RHEA:10268]
  Cofactors: Mg(2+)
  Evidence for the pathway: by sequence model

Pathway: galactarate degradation (carbohydrate acid metabolism) in Escherichia coli O9:H4 (strain HS).
